MetaCyc pathway: thyroid hormone biosynthesis

6 reactions in ModelSEED biochemistry, ordered through shared intermediates.

1. rxn20940 | RXN-10468.c | H2O2 + H+ + I- + Thyroglobulin-L-tyrosines <=> 2 H2O + Thyroglobulin-3-iodotyrosines | EC 1.11.1.8
2. rxn20942 | RXN-10469.c | H2O2 + H+ + I- + Thyroglobulin-3-iodotyrosines <=> 2 H2O + Thyroglobulin-3-5-diiodotyrosines | EC 1.11.1.8
3. rxn20944 | RXN-10470.c | H2O2 + Thyroglobulin-3-5-diiodotyrosines + Thyroglobulin-3-iodotyrosines <=> 2 H2O + H+ + Thyroglobulin-aminoacrylates + Thyroglobulin-triiodothyronines | EC 1.11.1.8
4. rxn20948 | RXN-10474.c | H2O + Thyroglobulin-triiodothyronines <=> T3 + Unspecified-Degradation-Products
5. rxn20946 | RXN-10471.c | H2O2 + 2 Thyroglobulin-3-5-diiodotyrosines <=> 2 H2O + H+ + Thyroglobulin-L-thyroxines + Thyroglobulin-aminoacrylates | EC 1.11.1.8
6. rxn20950 | RXN-10477.c | H2O + Thyroglobulin-L-thyroxines <=> 3,3',5,5'-tetraiodo-L-thyronine + Unspecified-Degradation-Products

Classes: Hormone Biosynthesis